Caption: Top-level, intermediate, and MAP kinase modules are colored in orange, magenta, and navy, respectively. Filled arrowheads represent protein-protein binding reactions whereas open arrowheads denote catalytic interactions. Rs, free cell surface receptor; L, ligand; Ri, internal receptor; Li, internal ligand; RL, cell surface R-L complex; R2L2s, cell surface dimmer complex of RL; R2L2i, internalized dimmer complex of RL; CPP, coated pit protein; R2L2-CPP, receptor-ligand-coated pit protein complex; R*, all active species of R, i.e., R2L2s, R2L2i, and R2L2-CPP; Shc, Src homology and collagen domain protein; ShcP, phosphorylated Shc; GS, complex of Grb2, growth factor receptor binding protein 2, and SOS, Son of sevenless homologue protein; GSP, phosphorylated GS; ShcGS, complex form of Shc and GS; Ras-GDP, inactive, GDP-bound Ras; Ras-ShcGS, complex form of Ras-GDP and ShcGS; Ras-GTP, active, GTP-bound Ras; GAP, Ras GTPase activating protein; MEKP and MEKPP, phosphorylated forms of MEK; ERKP and ERKPP, phosphorylated forms of ERK.
Paper: Investigating Differential Dynamics of the MAPK Signaling Cascade Using a Multi-Parametric Global Sensitivity Analysis. Jeongah Yoon, et al. PLoS One. 2009;4(2):e4560. PMC2640453, F1
Pathway figure: Investigating Differential Dynamics of the MAPK Signaling Cascade Using a Multi-Parametric Global Sensitivity Analysis
